Caption: Proposed diterpene pathway based on functional validation.
Paper: A chromosomal-scale genome assembly of Tectona grandis reveals the importance of tandem gene duplication and enables discovery of genes in natural product biosynthetic pathways. Dongyan Zhao, et al. Gigascience. 2019 Mar;8(3):giz005. PMC6394206, F5
Pathway figure: Proposed diterpene pathway based on functional validation
